Type: protein
Organism: Homo sapiens

Targets:
- [this protein] is a component of MBD2/NuRD complex (complex). PMID 27098840
- [this protein] is a component of MBD3/NuRD complex (complex). PMID 27098840

Regulator: GATAD2B
Identifier: Q8WXI9
Protein name: Transcriptional repressor p66-beta